L-arginine biosynthesis in Acinetobacter baylyi (strain ATCC 33305 / BD413 / ADP1)

Class: Amino-acid biosynthesis

Sub-pathway: L-ornithine and N-acetyl-L-glutamate from L-glutamate and N(2)-acetyl-L-ornithine (cyclic)
Step 1 of 1: Arginine biosynthesis bifunctional protein ArgJ, gene argJ (ACIAD0650), UniProt Q6FED8, EC 2.3.1.35, 2.3.1.1
  N(2)-acetyl-L-ornithine + L-glutamate = N-acetyl-L-glutamate + L-ornithine [RHEA:15349]
  L-glutamate + acetyl-CoA = N-acetyl-L-glutamate + CoA + H(+) [RHEA:24292]
  Location: Cytoplasm
  Evidence for the pathway: by sequence model

Sub-pathway: N(2)-acetyl-L-ornithine from L-glutamate
Step 1 of 4: Arginine biosynthesis bifunctional protein ArgJ, gene argJ (ACIAD0650), UniProt Q6FED8, EC 2.3.1.35, 2.3.1.1
  N(2)-acetyl-L-ornithine + L-glutamate = N-acetyl-L-glutamate + L-ornithine [RHEA:15349]
  L-glutamate + acetyl-CoA = N-acetyl-L-glutamate + CoA + H(+) [RHEA:24292]
  Location: Cytoplasm
  Evidence for the pathway: by sequence model
Step 2 of 4: Acetylglutamate kinase, gene argB (ACIAD0903), UniProt Q6FDQ8, EC 2.7.2.8
  N-acetyl-L-glutamate + ATP = N-acetyl-L-glutamyl 5-phosphate + ADP [RHEA:14629]
  Location: Cytoplasm
  Function: Catalyzes the ATP-dependent phosphorylation of N-acetyl-L-glutamate.
  Evidence for the pathway: by sequence model
Step 3 of 4: N-acetyl-gamma-glutamyl-phosphate reductase, gene argC (ACIAD1360), UniProt Q6FCI4, EC 1.2.1.38
  N-acetyl-L-glutamate 5-semialdehyde + phosphate + NADP(+) = N-acetyl-L-glutamyl 5-phosphate + NADPH + H(+) [RHEA:21588]
  Location: Cytoplasm
  Function: Catalyzes the NADPH-dependent reduction of N-acetyl-5-glutamyl phosphate to yield N-acetyl-L-glutamate 5-semialdehyde.
  Evidence for the pathway: by sequence model

Sub-pathway: carbamoyl phosphate from bicarbonate
Step 1 of 1: Carbamoyl phosphate synthase small chain, gene carA (ACIAD2860), UniProt Q6F8M7, EC 6.3.5.5
  hydrogencarbonate + L-glutamine + 2 ATP + H2O = carbamoyl phosphate + L-glutamate + 2 ADP + phosphate + 2 H(+) [RHEA:18633]
  L-glutamine + H2O = L-glutamate + NH4(+) [RHEA:15889]
  Function: Small subunit of the glutamine-dependent carbamoyl phosphate synthetase (CPSase). CPSase catalyzes the formation of carbamoyl phosphate from the ammonia moiety of glutamine, carbonate, and phosphate donated by ATP, constituting the first step of 2 biosynthetic pathways, one leading to arginine and/or urea and the other to pyrimidine nucleotides. The small subunit (glutamine amidotransferase) binds and cleaves glutamine to supply the large subunit with the substrate ammonia.
  Evidence for the pathway: by sequence model

Sub-pathway: L-arginine from L-ornithine and carbamoyl phosphate
Step 1 of 3: Ornithine carbamoyltransferase, gene argF (ACIAD1366), UniProt Q6FCH8, EC 2.1.3.3
  carbamoyl phosphate + L-ornithine = L-citrulline + phosphate + H(+) [RHEA:19513]
  Location: Cytoplasm
  Evidence for the pathway: by sequence model
Step 3 of 3: Argininosuccinate lyase, gene argH (ACIAD0283), UniProt Q6FFB2, EC 4.3.2.1
  2-(N(omega)-L-arginino)succinate = fumarate + L-arginine [RHEA:24020]
  Location: Cytoplasm
  Evidence for the pathway: by sequence model
